Organism: Mus musculus

Receptors in cell-cell communication lists:
Lpar1 (Lysophosphatidic acid receptor 1): listed by NicheNet v1; predicted
P2ry12 (P2Y purinoceptor 12): listed by NicheNet v1; predicted
Scara3 (Scavenger receptor class A member 3): listed by NicheNet v1; predicted

Ligand: Cmtm6
Protein name: CKLF-like MARVEL transmembrane domain-containing protein 6